Mouse Irf6 PMID:16245336
Organism: Mus musculus
Type: Gene Ontology causal activity model

Activities in causal order:
1. activity of Tgfb3 [mutant phenotype: PMID 16245336]
   is causally upstream of or within, positive effect (+) step 2 (gene expression) [mutant phenotype: PMID 16245336] (medial edge epithelia)
2. gene expression
   input: Irf6 [PMID 16245336]
   occurs in: epithelium [PMID 16245336]
3. activity of Tgfb3 [mutant phenotype: PMID 16245336]
   is causally upstream of or within roof of mouth development [mutant phenotype: PMID 16245336] (palate development)
Other statements:
- Irf6 (located in ectoderm (part of face)) [direct assay: PMID 16245336]
- Irf6 (located in epithelium (part of secondary palate)) [direct assay: PMID 16245336]

Gene products: Irf6, Tgfb3